9 reactions in ModelSEED biochemistry, ordered through shared intermediates.

1. Estradiol-17beta:NAD+ 17-oxidoreductase (rxn01692): NAD + Estradiol <=> NADH + H+ + Estrone. EC 1.1.1.51, 1.1.1.62; dG'0 -1.0 +/- 1.8 kcal/mol (openTECR)
2. Estradiol-17beta:NADP+ 17-oxidoreductase (rxn01693): NADP + Estradiol <=> NADPH + H+ + Estrone. EC 1.1.1.51, 1.1.1.62; dG'0 2.4 +/- 0.4 kcal/mol (eQuilibrator)
3. 17beta,20alpha-hydroxysteroid dehydrogenase (rxn19675): Estradiol + NAD-P-OR-NOP <=> H+ + Estrone + NADH-P-OR-NOP. EC 1.1.1.62
4. androstenedione 19-hydroxylase (rxn26974): O2 + Androstenedione + Reduced-Flavoproteins <=> H2O + H+ + 19-Hydroxyandrostenedione + Oxidized-Flavoproteins. EC 1.14.14.1
5. 19-hydroxyandrostendione 19-dehydrogenase (rxn26975): O2 + 19-Hydroxyandrostenedione + Reduced-Flavoproteins <=> 2 H2O + H+ + 19-Oxoandrostendione + Oxidized-Flavoproteins. EC 1.14.14.1
6. 19-oxoandrostenedione 2-beta:hydroxylase (rxn26976): O2 + 19-Oxoandrostendione + Reduced-Flavoproteins <=> H2O + Formate + 2 H+ + Estrone + Oxidized-Flavoproteins. EC 1.14.14.1
7. unnamed reaction (rxn44385): O2 + Androstenedione + Reduced flavin <=> H2O + H+ + 19-Hydroxyandrostenedione + Flavin
8. 19-hydroxyandrostendione 19-dehydrogenase (rxn46520): O2 + 19-Hydroxyandrostenedione + Reduced flavin <=> 2 H2O + H+ + 19-Oxoandrostendione + Flavin
9. unnamed reaction (rxn48294): O2 + 19-Oxoandrostendione + Reduced flavin <=> H2O + Formate + 2 H+ + Estrone + Flavin

The MetaCyc pathway above is estradiol biosynthesis I (via estrone).
Classes: Hormone Biosynthesis
Contained in: superpathway of steroid hormone biosynthesis